Organism: Homo sapiens

Receptors in cell-cell communication lists:
BMPR1A (Bone morphogenetic protein receptor type-1A): listed by Baccin 2019 (via LIANA), CellCall (via LIANA), CellTalkDB, ConnectomeDB2025, EMBRACE (via LIANA), Guide to Pharmacology (via LIANA), LRdb, NicheNet v1, NicheNet v2, OmniPath ligrecextra, Pavlicev 2017, Qiao 2014, Ramilowski 2015, Raredon 2019, connectomeDB2020, iTALK; secreted ligand; literature supported; stimulation; BMP; PMID 10504300, 15621726, 12297674, 11401330, 18070108
BMPR2 (Bone morphogenetic protein receptor type-2): listed by Baccin 2019 (via LIANA), CellCall (via LIANA), CellTalkDB, ConnectomeDB2025, EMBRACE (via LIANA), Guide to Pharmacology (via LIANA), LRdb, NicheNet v1, NicheNet v2, OmniPath ligrecextra, Pavlicev 2017, Qiao 2014, Ramilowski 2015, Raredon 2019, connectomeDB2020, iTALK; secreted ligand; literature supported; stimulation; BMP; PMID 11401330, 15621726, 10504300, 21071413, 16446785, 23331499
ACVR1 (Activin receptor type-1): listed by Baccin 2019 (via LIANA), CellCall (via LIANA), CellTalkDB, ConnectomeDB2025, EMBRACE (via LIANA), Guide to Pharmacology (via LIANA), LRdb, NicheNet v1, NicheNet v2, OmniPath ligrecextra, Pavlicev 2017, Ramilowski 2015, Raredon 2019, connectomeDB2020, iTALK; secreted ligand; inferred from the human pair; literature supported; stimulation; BMP; PMID 12297674, 10504300
ACVR2A (Activin receptor type-2A): listed by Baccin 2019 (via LIANA), CellTalkDB, ConnectomeDB2025, EMBRACE (via LIANA), Guide to Pharmacology (via LIANA), LRdb, NicheNet v1, NicheNet v2, OmniPath ligrecextra, Pavlicev 2017, Qiao 2014, Ramilowski 2015, Raredon 2019, connectomeDB2020, iTALK; secreted ligand; inferred from the human pair; literature supported; stimulation; BMP; PMID 10504300
BMPR1B (Bone morphogenetic protein receptor type-1B): listed by Baccin 2019 (via LIANA), CellCall (via LIANA), CellTalkDB, ConnectomeDB2025, EMBRACE (via LIANA), Guide to Pharmacology (via LIANA), LRdb, NicheNet v1, NicheNet v2, OmniPath ligrecextra, Pavlicev 2017, Ramilowski 2015, Raredon 2019, connectomeDB2020, iTALK; secreted ligand; inferred from the human pair; literature supported; stimulation; BMP; PMID 10504300, 15621726, 11401330
ACVR2B (Activin receptor type-2B): listed by ConnectomeDB2025, EMBRACE (via LIANA), Guide to Pharmacology (via LIANA), NicheNet v1, NicheNet v2, OmniPath ligrecextra, Pavlicev 2017, Qiao 2014, Ramilowski 2015, iTALK; inferred from the human pair; putative; stimulation; PMID 10504300, 21071413, 16446785, 23331499
ACVR1+BMPR2: listed by CellChatDB (via LIANA), CellChatDB v2, CellPhoneDB (via LIANA), CellPhoneDB v5, Cellinker (via LIANA), ICELLNET (via LIANA), ICELLNET v2, LIANA consensus, OmniPath ligrecextra; BMP signalling; secreted signaling; KEGG: hsa04350; Signaling by BMP; ligand-receptor; Cytokine: TGF; stimulation; PMID 26893264, 22710174, 27481709, 27252362, 12297674
BMPR1A+BMPR2: listed by CellChatDB (via LIANA), CellChatDB v2, CellPhoneDB (via LIANA), CellPhoneDB v5, Cellinker (via LIANA), ICELLNET (via LIANA), ICELLNET v2, LIANA consensus, OmniPath ligrecextra; BMP signalling; secreted signaling; KEGG: hsa04350; Signaling by BMP; ligand-receptor; Cytokine: TGF; stimulation; PMID 26893264, 22710174, 27481709, 11401330, 27252362, 12297674, 10504300
BMPR1B+BMPR2: listed by CellChatDB (via LIANA), CellChatDB v2, CellPhoneDB (via LIANA), CellPhoneDB v5, Cellinker (via LIANA), ICELLNET (via LIANA), ICELLNET v2, LIANA consensus, OmniPath ligrecextra; BMP signalling; secreted signaling; KEGG: hsa04350; Signaling by BMP; ligand-receptor; Cytokine: TGF; stimulation; PMID 26893264, 22710174, 27481709, 11401330, 27252362, 10504300
ACVR1+ACVR2A: listed by CellChatDB (via LIANA), CellChatDB v2, CellPhoneDB (via LIANA), CellPhoneDB v5, ICELLNET (via LIANA), ICELLNET v2, LIANA consensus, OmniPath ligrecextra; BMP signalling; secreted signaling; KEGG: hsa04350; Signaling by BMP; ligand-receptor; Cytokine: TGF; stimulation; PMID 26893264, 22710174, 27481709
ACVR1+ACVR2B: listed by CellChatDB (via LIANA), CellChatDB v2, CellPhoneDB (via LIANA), CellPhoneDB v5, ICELLNET (via LIANA), ICELLNET v2, LIANA consensus, OmniPath ligrecextra; BMP signalling; secreted signaling; KEGG: hsa04350; Signaling by BMP; ligand-receptor; Cytokine: TGF; stimulation; PMID 26893264, 22710174, 27481709
ACVR2A+BMPR1B: listed by CellChatDB (via LIANA), CellPhoneDB (via LIANA), Cellinker (via LIANA), ICELLNET (via LIANA), LIANA consensus, OmniPath ligrecextra; stimulation; PMID 27252362, 26893264, 27481709, 26047946, 10504300
ACVR2B+BMPR1B: listed by CellChatDB (via LIANA), CellPhoneDB (via LIANA), Cellinker (via LIANA), ICELLNET (via LIANA), LIANA consensus, OmniPath ligrecextra; stimulation; PMID 27252362, 26893264, 27481709, 26047946
ACVR2A+BMPR1A: listed by CellChatDB (via LIANA), CellPhoneDB (via LIANA), ICELLNET (via LIANA), LIANA consensus, OmniPath ligrecextra; stimulation; PMID 26893264, 27481709
ACVR2B+BMPR1A: listed by CellChatDB (via LIANA), CellPhoneDB (via LIANA), ICELLNET (via LIANA), LIANA consensus, OmniPath ligrecextra; stimulation; PMID 26893264, 27481709
HJV (Hemojuvelin): listed by CellTalkDB, ConnectomeDB2025, LIANA consensus, NicheNet v2, connectomeDB2020; secreted ligand; PMID 23029472
ACVRL1 (Activin receptor type-1-like): listed by ConnectomeDB2025, Guide to Pharmacology (via LIANA), OmniPath ligrecextra; inferred from the human pair; stimulation; PMID 10504300
BMPR1A+ACVR2A: listed by CellChatDB v2, CellPhoneDB v5, ICELLNET v2; BMP signalling; secreted signaling; KEGG: hsa04350; Signaling by BMP; ligand-receptor; Cytokine: TGF; PMID 26893264, 22710174, 27481709
BMPR1A+ACVR2B: listed by CellChatDB v2, CellPhoneDB v5, ICELLNET v2; BMP signalling; secreted signaling; KEGG: hsa04350; Signaling by BMP; ligand-receptor; Cytokine: TGF; PMID 26893264, 22710174, 27481709
BMPR1B+ACVR2A: listed by CellChatDB v2, CellPhoneDB v5, ICELLNET v2; BMP signalling; secreted signaling; KEGG: hsa04350; Signaling by BMP; ligand-receptor; Cytokine: TGF; PMID 26893264, 22710174, 27481709
BMPR1B+ACVR2B: listed by CellChatDB v2, CellPhoneDB v5, ICELLNET v2; BMP signalling; secreted signaling; KEGG: hsa04350; Signaling by BMP; ligand-receptor; Cytokine: TGF; PMID 26893264, 22710174, 27481709
AMHR2 (Anti-Muellerian hormone type-2 receptor): listed by LIANA consensus, NicheNet v2
HFE2: listed by NicheNet v1; predicted
RGMA (Repulsive guidance molecule A): listed by ConnectomeDB2025; PMID 23029472
RGMB (Repulsive guidance molecule B): listed by ConnectomeDB2025; PMID 23029472

Ligand: BMP6
Protein name: Bone morphogenetic protein 6